ModelSEED model template for mycobacteria. Each reaction is followed by the functional roles that bring it into a model.

H2O + L-Glutamine => NH3 + L-Glutamate (rxn00189; conditional)
  requires: Glutaminase (EC 3.5.1.2) OR Glutamine amidotransferase chain of NAD synthetase OR asparagine synthase (glutamine-hydrolysing) (EC 6.3.5.4)
2-Oxoglutarate + L-Alanine <=> Pyruvate + L-Glutamate (rxn00191; conditional)
  requires: Glutamate-pyruvate aminotransferase (EC 2.6.1.2)
Pyruvate + L-Glutamine <=> L-Alanine + 2-Oxoglutaramate (rxn00415; conditional)
H2O + 2-Oxoglutaramate <=> NH3 + 2-Oxoglutarate (rxn00200; conditional)
2-Oxoglutarate + L-Aspartate <=> L-Glutamate + Oxaloacetate (rxn00260; conditional)
  requires: Aspartate aminotransferase (EC 2.6.1.1)
Oxaloacetate + L-Alanine <=> Pyruvate + L-Aspartate (rxn00282; conditional)
H2O + O2 + L-Aspartate => NH3 + H2O2 + Oxaloacetate (rxn00262; conditional)
  requires: L-aspartate oxidase (EC 1.4.3.16) OR L-amino-acid oxidase (EC 1.4.3.2)
H2O + 2 H+ + N-Carbamoyl-L-aspartate <=> CO2 + NH3 + L-Aspartate (rxn00341; conditional)
L-Aspartate + H+ <=> CO2 + L-Alanine (rxn00279; conditional)
L-Alanine + Glyoxalate <=> Pyruvate + Glycine (rxn00272; conditional)
  requires: L-alanine:glyoxylate aminotransferase (EC 2.6.1.44) AND Serine--pyruvate aminotransferase (EC 2.6.1.51)
H2O + NAD + L-Alanine <=> NADH + NH3 + Pyruvate + H+ (rxn00278; conditional)
  requires: Alanine dehydrogenase (EC 1.4.1.1)
2 H2O + NAD + 1-Pyrroline-5-carboxylate <=> NADH + L-Glutamate + H+ (rxn00503; conditional)
  requires: Succinyl-CoA ligase [GDP-forming] alpha chain (EC 6.2.1.4) OR Delta-1-pyrroline-5-carboxylate dehydrogenase (EC 1.5.1.12)
H2O + ATP + L-Aspartate + L-Glutamine => PPi + AMP + L-Glutamate + H+ + L-Asparagine (rxn00416; conditional)
  requires: Asparagine synthetase [glutamine-hydrolyzing] (EC 6.3.5.4) OR asparagine synthase (glutamine-hydrolysing) (EC 6.3.5.4)
H2O + L-Asparagine => NH3 + L-Aspartate (rxn00342; conditional)
  requires: L-asparaginase (EC 3.5.1.1)
ATP + NH3 + L-Aspartate => PPi + AMP + H+ + L-Asparagine (rxn00340; conditional)
  requires: Aspartate--ammonia ligase (EC 6.3.1.1) OR asparagine synthase (glutamine-hydrolysing) (EC 6.3.5.4)
L-Asparagine + 2-Oxo acid <=> 2-Oxosuccinamate + L-Amino acid (rxn05984; conditional)
H2O + 2-Oxosuccinamate <=> NH3 + Oxaloacetate (rxn00254; conditional)
2 H2O + NADP + 1-Pyrroline-5-carboxylate <=> NADPH + L-Glutamate + H+ (rxn00504; conditional)
H2O + NAD + 4-Oxobutanoate => NADH + Succinate + 2 H+ (rxn00508; conditional)
  requires: Succinate-semialdehyde dehydrogenase [NAD] (EC 1.2.1.24)
H2O + NADP + 4-Oxobutanoate => NADPH + Succinate + 2 H+ (rxn00509; conditional)
  requires: Succinate-semialdehyde dehydrogenase [NADP+] (EC 1.2.1.16)
H2O + L-Glutamine + PRPP => PPi + L-Glutamate + 5-Phosphoribosylamine (rxn00790; conditional)
  requires: Amidophosphoribosyltransferase (EC 2.4.2.14)
H2O + O2 + D-Aspartate <=> NH3 + H2O2 + Oxaloacetate (rxn00263; conditional)
Acetyl-CoA + L-Aspartate <=> CoA + H+ + N-Acetyl-L-aspartate (rxn00344; conditional)
H2O + N-Acetyl-L-aspartate <=> Acetate + L-Aspartate (rxn00345; conditional)
L-Aspartate <=> NH3 + Fumarate (rxn00347; conditional)
  requires: Aspartate ammonia-lyase (EC 4.3.1.1)
Adenylosuccinate <=> AMP + Fumarate (rxn00800; conditional)
  requires: Adenylosuccinate lyase (EC 4.3.2.2) OR adenylosuccinate lyase (EC 4.3.2.2)
L-Argininosuccinate <=> L-Arginine + Fumarate (rxn00802; conditional)
  requires: Argininosuccinate lyase (EC 4.3.2.1)
L-Aspartate <=> D-Aspartate (rxn00348; conditional)
GTP + L-Aspartate + IMP => Phosphate + GDP + 2 H+ + Adenylosuccinate (rxn00838; conditional)
  requires: Adenylosuccinate synthetase (EC 6.3.4.4)
ATP + L-Aspartate + Citrulline <=> PPi + AMP + H+ + L-Argininosuccinate (rxn01434; conditional)
  requires: Argininosuccinate synthase (EC 6.3.4.5)

The pathway above is Alanine, aspartate and glutamate metabolism.